SC 41930
Mus musculus, Comparative Toxicogenomics Database, MeSH C059950

SC 41930 binds to protein:
- Ltb4r1 (PMID 7812673)

Interactions in context:
- SC 41930 binds to and results in decreased activity of LTB4R protein (PMID 7812673, 8014878)
- [SC 41930 binds to and results in decreased activity of LTB4R protein] which results in decreased abundance of Leukotriene B4 (PMID 8014878)
- SC 41930 inhibits the reaction [Tetradecanoylphorbol Acetate results in increased activity of MPO protein] (PMID 7812673)
